Pathway figure: MIF-CD74-Lyn signaling cascade during osteoclastogenesis
Paper: Macrophage migration inhibitory factor down-regulates the RANKL-RANK signaling pathway by activating Lyn tyrosine kinase. Se Hwan Mun, et al. Arthritis Rheumatol. ;66(9):2482-2493. PMC4146704, F6
Automatic matches of the figure's words to Homo sapiens gene names (unchecked): MIF, CD74, CD44, LYN, SYK, GAB2, NFATC1

Caption: Model of MIF-CD74-Lyn signaling cascade during osteoclastogenesis. By binding MIF to CD74 can recruit CD44 transmembrane protein and activate Lyn tyrosine kinase to down-regulate RANKL mediated AP-1 and Syk-PLCγ cascade during osteoclast development.
